MNXR166983: reaction in the MetaNetX namespace

Reaction: UDP (MNXM1102128) + an N-acyl-1-beta-D-glucosyl-15-methylhexadecasphing-4-enine (MNXM97111) = UDP-alpha-D-glucose (MNXM1364019) + an N-acyl-15-methylhexadecasphing-4-enine (MNXM97012)
Not balanced or not checked.

The same reaction in each source database:
- Rhea 34611: an N-acyl-15-methylhexadecasphing-4-enine + UDP-alpha-D-glucose = an N-acyl-1-beta-D-glucosyl-15-methylhexadecasphing-4-enine + UDP + H(+)
